Lipopolysaccharide Biosynthesis Recycling in Escherichia coli UTI89
Subsystem of iUTI89_1310, a genome-scale metabolic model of Escherichia coli UTI89. It holds 2 reactions and 6 genes.

- Periplasmic lipid A binding protein + 1' Phosphoethanolamin lipidIVa → 1' Phosphoethanolamin lipidIVa in the periplasm. Phosphoethanolamine lipid IVa transport via vector periplasm to extracellular, encoded by (yhbG [UTI89_C3637] and yjgP [UTI89_C4868] and yjgQ [UTI89_C4869]) or (yhbG [UTI89_C3637] and yjgP [UTI89_C4868] and yjgQ [UTI89_C4869] and yrbK [UTI89_C3635]).
- 1' Phosphoethanolamin lipidIVa [periplasm] → Periplasmic lipid A binding protein [periplasm] + 1' Phosphoethanolamin lipidIVa [extracellular space]. Phosphoethanolamine lipid IVa transport via vector periplasm to extracellular, encoded by imp [UTI89_C0061] and rlpB [UTI89_C0644].